MNXR184030: [ribulose-bisphosphate carboxylase]-lysine N-methyltransferase

Reaction: 3 S-adenosyl-L-homocysteine + 4 H(+) + N(6),N(6),N(6)-trimethyl-L-lysine residue = 3 S-adenosyl-L-methionine + BCCP-monomers
Mass and charge balanced.
EC numbers: 2.1.1.127 ([ribulose-bisphosphate carboxylase]-lysine N-methyltransferase); 2.1.1.259 ([fructose-bisphosphate aldolase]-lysine N-methyltransferase)

The same reaction in each source database:
- ModelSEED rxn41402: 3 S-Adenosyl-L-methionine + BCCP-monomers = 3 S-Adenosyl-homocysteine + 3 H+ + Rubisco-trimethylated-lysine
